Category: Juvenile Neuroaxonal Dystrophy
Organism: Homo sapiens
Source: DisGeNet, disease

Members (2):
1. NAGA, TECPR2